C1a-C1x:*-C1y:C5a-C2y; C5a-C2y:O5a+*-*+N2x:C1a+C6a-C1x+C6a
KEGG reaction class RC03063 (atom-type changes at the reaction centre, the different atoms and the matched atoms)

Substrate-product pairs:
  Pyruvate / (2S,4S)-4-Hydroxy-2,3,4,5-tetrahydrodipicolinate

Reactions:
  L-Aspartate 4-semialdehyde + Pyruvate <=> (2S,4S)-4-Hydroxy-2,3,4,5-tetrahydrodipicolinate + H2O (R10147)

Pathways:
  Monobactam biosynthesis (rn00261)

Orthologs:
  4-hydroxy-tetrahydrodipicolinate synthase [EC:4.3.3.7] (K01714)
